propazine
Homo sapiens, Comparative Toxicogenomics Database, MeSH C100043

Propazine results in decreased expression of protein:
- NOS2, NOS3, RXFP1 (PMID 27431321)

Propazine results in increased activity of protein:
- CYP19A1 (PMID 10746939)

Propazine results in increased expression of mRNA:
- CYP19A1 (PMID 10746939)

Propazine results in decreased activity of protein:
- PDE4A (PMID 21251949)

Propazine affects the activity of protein:
- PDE5A (PMID 21251949)

Interactions in context:
- 2-(4-morpholinyl)-8-phenyl-4H-1-benzopyran-4-one inhibits the reaction [propazine results in decreased expression of and results in decreased phosphorylation of AKT1 protein] (PMID 27431321)
- propazine results in decreased expression of and results in decreased phosphorylation of AKT1 protein (PMID 27431321)
- U 0126 inhibits the reaction [propazine results in decreased expression of and results in decreased phosphorylation of AKT1 protein] (PMID 27431321)
- formestane inhibits the reaction [propazine results in increased activity of CYP19A1 protein] (PMID 10746939)
- 2-(4-morpholinyl)-8-phenyl-4H-1-benzopyran-4-one inhibits the reaction [propazine results in decreased expression of and results in decreased phosphorylation of MAPK1 protein] (PMID 27431321)
- propazine results in decreased expression of and results in decreased phosphorylation of MAPK1 protein (PMID 27431321)
- U 0126 inhibits the reaction [propazine results in decreased expression of and results in decreased phosphorylation of MAPK1 protein] (PMID 27431321)
- 2-(4-morpholinyl)-8-phenyl-4H-1-benzopyran-4-one inhibits the reaction [propazine results in decreased expression of and results in decreased phosphorylation of MAPK3 protein] (PMID 27431321)
- propazine results in decreased expression of and results in decreased phosphorylation of MAPK3 protein (PMID 27431321)
- U 0126 inhibits the reaction [propazine results in decreased expression of and results in decreased phosphorylation of MAPK3 protein] (PMID 27431321)
- 2-(4-morpholinyl)-8-phenyl-4H-1-benzopyran-4-one inhibits the reaction [propazine results in decreased expression of NOS2 protein] (PMID 27431321)
- U 0126 inhibits the reaction [propazine results in decreased expression of NOS2 protein] (PMID 27431321)
- 2-(4-morpholinyl)-8-phenyl-4H-1-benzopyran-4-one inhibits the reaction [propazine results in decreased expression of NOS3 protein] (PMID 27431321)
- U 0126 inhibits the reaction [propazine results in decreased expression of NOS3 protein] (PMID 27431321)
- propazine inhibits the reaction [RLN1 protein binds to RXFP1 protein] (PMID 27431321)

Effects on cell and tissue processes:
- 2-(4-morpholinyl)-8-phenyl-4H-1-benzopyran-4-one inhibits the reaction [propazine affects cellular nitric oxide homeostasis], in Ovarian Follicle, Cell Line (PMID 27431321)
- propazine affects cellular nitric oxide homeostasis, in Ovarian Follicle, Cell Line (PMID 27431321)
- U 0126 inhibits the reaction [propazine affects cellular nitric oxide homeostasis], in Ovarian Follicle, Cell Line (PMID 27431321)
